Organism: Vibrio cholerae serotype O1 (strain ATCC 39315 / El Tor Inaba N16961)

Sub-pathway: alpha-ribazole from 5,6-dimethylbenzimidazole
Step 1 of 2: Nicotinate-nucleotide--dimethylbenzimidazole phosphoribosyltransferase, gene cobT (VC_1237), UniProt Q9KSL9, EC 2.4.2.21
  5,6-dimethylbenzimidazole + nicotinate beta-D-ribonucleotide = alpha-ribazole 5'-phosphate + nicotinate + H(+) [RHEA:11196]
  Evidence for the pathway: by sequence model

Pathway: alpha-ribazole biosynthesis (nucleoside biosynthesis) in Vibrio cholerae serotype O1 (strain ATCC 39315 / El Tor Inaba N16961).
